A glycan

Properties
- Mass: 666.6
- Composition: (Gal)2 (Glc)2

Name of this glycan: (Gal)2 (Glc)2
KEGG glycan G10153

Cross-references
- CCSD
- GlyTouCan: G79345ZL
- JCGGDB: JCGG-STR015210
